SNORD82 (Homo sapiens): relations recorded in Comparative Toxicogenomics Database

SNORD82 is affected by (-)-epigallocatechin 3-gallate [PMID 22079256]; Lactic Acid [PMID 30851411]; alpha phellandrene [PMID 25075043]; bisphenol A [PMID 26248216]; mancozeb [PMID 33396126]; paracetamol [PMID 22230336]; potassium chromate [PMID 22079256]; valproic acid [PMID 29154799]; versicolorin A [PMID 32106047].